# Fbxo11 (F-box protein 11)

Organism: Rattus norvegicus
Source: UbiBrowser, known E3 ligase substrates

E3 family: F-box

Substrates (1):
- Tp53 (tumor protein p53): PMID 22199232
